# Ciltistotug (USAN/INN)
KEGG drug D13259

[Properties]
  Formula: C6426H9918N1734O1998S48
  Exact mass: 144881.4378
  Mol weight: 144971.14
  Type: Peptide Monoclonal antibody
  Sequence: (Heavy chain) QVQLVQSGAE VKKPGASVKL SCKASGYTFI SYYIYWVKQA PGQGLEWIGG INPRNGGTNF NEKFKSRATL TVDTSISTAY MELSRLRSED TAVYYCTRHG NGVYWGQGTT LTVSSASTKG PSVFPLAPCS RSTSESTAAL GCLVKDYFPE PVTVSWNSGA LTSGVHTFPA VLQSSGLYSL SSVVTVPSSN FGTQTYTCNV DHKPSNTKVD KTVERKCCVE CPPCPAPPVA GPSVFLFPPK PKDTLMISRT PEVTCVVVDV SHEDPEVQFN WYVDGVEVHN AKTKPREEQF NSTFRVVSVL TVVHQDWLNG KEYKCKVSNK GLPAPIEKTI SKTKGQPREP QVYTLPPSRE EMTKNQVSLT CLVKGFYPSD IAVEWESNGQ PENNYKTTPP MLDSDGSFFL YSKLTVDKSR WQQGNVFSCS VMHEALHNHY TQKSLSLSPG K (Light chain) DVVMTQSPLS LPVTLGQPAS ISCRSSQSLL HSNGNTYLHW YQQRPGQSPN HLIYQVSNRF SGVPDRFSGS GSGTDFTLKI SRVEAEDVGV YFCSQTTHVP WTFGGGTKVE IKRTVAAPSV FIFPPSDEQL KSGTASVVCL LNNFYPREAK VQWKVDNALQ SGNSQESVTE QDSKDSTYSL SSTLTLSKAD YEKHKVYACE VTHQGLSSPV TKSFNRGEC (Disulfide bridge: H22-H96, H142-H198, H129-L219, H217-H'217, H218-H'218, H221-H'221, H224-H'224, H255-H315, H361-H419, H'22-H'96, H'142-H'198, H'129-L'219, H'255-H'315, H'361-H'419, L23-L93, L139-L199, L'23-L'93, L'139-L'199)

[Efficacy]
  Antineoplastic

[Targets]
  TNFRSF5 (CD40)

[Pathways of the targets]
  Cytokine-cytokine receptor interaction (hsa04060)
  NF-kappa B signaling pathway (hsa04064)
  Cell adhesion molecule (CAM) interaction (hsa04514)
  Toll-like receptor signaling pathway (hsa04620)
  Intestinal immune network for IgA production (hsa04672)

[Classification]
  Target-based classification of drugs > Signaling molecules and receptors > Cytokine receptors > Tumor necrosis factor receptors > TNFRSF5 (CD40)

[Comment]
  Treatment of solid tumors

[Cross-references]
  CAS: 3014361-59-9
  PubChem: 527701162
